Pathway figure: Lipid metabolism by PI3K–mTOR signalling
Paper: Reprogramming of fatty acid metabolism in cancer. Nikos Koundouros, et al. Br J Cancer. 2020 Jan 7;122(1):4-22. PMC6964678, F3
Automatic matches of the figure's words to Homo sapiens gene names (unchecked): PDK1, PTEN, TSC2, TSC1, NADK, GSK3B, ACLY, RHEB, FBXW7, SGK1, SRPK2, FASN, ACSS2
Automatic matches of the figure's words to Mus musculus gene names (unchecked): Pdk1, Pten, Tsc2, Tsc1, Nadk, Gsk3b, Acly, Rheb, Fbxw7, Sgk1, Srpk2, Fasn, Acss2

Caption: Regulation of lipid metabolism by PI3K–mTOR signalling. PI3K signalling is the most frequently dysregulated pathway in cancer, and stimulates growth, proliferation and survival. Activation of receptor tyrosine kinases recruits PI3Kα to the plasma membrane where it phosphorylates PIP2 to PIP3. AKT binds to PIP3, allowing activation by PDK1 and mTORC2. AKT directly promotes lipogenesis by stabilising SREBP1c through inhibition of GSK3β, activation of ACLY to generate acetyl-CoA and phosphorylation of NADK to produce NADP+ for NADPH synthesis. PI3K signalling is also closely linked to mTORC1 and mTORC2. mTORC1 regulates lipogenesis through inhibition of lipin-1, which is a negative regulator of nuclear SREBP1c, and activation of the splicing factor SRPK2, thereby promoting the expression of lipogenic enzymes, including ACLY, FASN and ACSS2. Finally, mTORC2 activation supports lipogenesis through AKT-dependent and -independent mechanisms, with the latter encompassing phosphorylation of SGK1 and PKCs, and subsequent activation of SREBP1c. Abbreviations: PIP3, phosphatidylinositol (3,4,5)-trisphosphate; PIP2, phosphatidylinositol (4,5)-bisphosphate; mTORC, mammalian target of rapamycin complex; SREBP, sterol regulatory element-binding protein; SGK, serum- and glucocorticoid-induced protein kinase 1; PKC, protein kinase C; GSK3, glycogen synthase kinase; FBXW7, F-Box and WD repeat domain containing 7; ACLY, ATP–citrate lyase, PDK1, phosphoinositide-dependent kinase 1; NADK, NAD+ kinase; NAD+, nicotinamide adenine dinucleotide; NADP+, nicotinamide adenine dinucleotide phosphate; SRPK2; SR-protein-specific kinase 2; S6K1, ribosomal protein S6 kinase β-1; FASN, fatty acid synthase; ACC, acyl-CoA synthetase short-chain family member 2.
